Caption: The pathway for Aim2 mediated regulation of microbiota. (A) Aim2 in intestinal epithelial cells (IECs) is activated by microbiota dsDNA in the cytoplasm and assembles the inflammasome by recruiting ASC and pro-caspase-1. The Aim2 inflammasome activates caspase-1 and induces the maturation of IL-1β and IL-18, which bind to their respective receptors IL-1βR and IL-18R on epithelial and immune cells, thereby increasing the production of AMPs to inhibit E. coli and reducing host susceptibility to colitis. (B) Aim2 can inhibit AKT and activate caspase3/7 signaling pathway to regulate cell proliferation and apoptosis, thus preventing intestinal stem cells from overproliferating and thus differentiating to form mature intestinal epithelial cells, thereby inhibiting gut microbiota translocation disorder and tumorigenesis.
Paper: How Gut Microbiota Are Shaped by Pattern Recognition Receptors in Colitis and Colorectal Cancer. Furong Qing, et al. Cancers (Basel). 2022 Aug;14(15):3821. PMC9367250, F2
Pathway figure: How Gut Microbiota Are Shaped by Pattern Recognition Receptors in Colitis and Colorectal Cancer
